NDUFB4: pathway-derived functional interactions
Reactome functional interaction network. Organism: Homo sapiens.

NDUFB4 is acted on by [activation] COQ10A, COQ10B, DMAC1, DMAC2, LYRM2, NDUFAF8, PYURF.
NDUFB4 is functionally linked, without direction, to [same complex, shared input] ACAD9, COA1, ECSIT, MT-ND1, MT-ND2, MT-ND3, MT-ND4, MT-ND5, MT-ND6, NDUFA12, NDUFA9, NDUFAF1, NDUFAF2, NDUFAF3, NDUFAF4, NDUFAF5, NDUFAF6, NDUFAF7, NDUFB6, NDUFS1, NDUFS2, NDUFS3, NDUFS4, NDUFS5, NDUFS6, NDUFS7, NDUFS8, NDUFV1, NDUFV2, NDUFV3, TIMMDC1, TMEM126B, TMEM186.
NDUFB4 is functionally linked, without direction, to [same complex] NDUFA1, NDUFA10, NDUFA11, NDUFA13, NDUFA2, NDUFA3, NDUFA5, NDUFA6, NDUFA7, NDUFA8, NDUFAB1, NDUFB1, NDUFB10, NDUFB11, NDUFB2, NDUFB3, NDUFB5, NDUFB7, NDUFB8, NDUFB9, NDUFC1, NDUFC2.